Pathway: biotin biosynthesis
Organism: Alkaliphilus oremlandii (strain OhILAs) (Clostridium oremlandii (strain OhILAs))

Class: Cofactor biosynthesis

Member: 8-amino-7-oxononanoate synthase, gene Clos_0909, UniProt A8MEX7, EC 2.3.1.47
  6-carboxyhexanoyl-[ACP] + L-alanine + H(+) = (8S)-8-amino-7-oxononanoate + holo-[ACP] + CO2 [RHEA:42288]
  Cofactors: pyridoxal 5'-phosphate
  Function: Catalyzes the decarboxylative condensation of pimeloyl-[acyl-carrier protein] and L-alanine to produce 8-amino-7-oxononanoate (AON), [acyl-carrier protein], and carbon dioxide.
